PPIG: pathway-derived functional interactions
Reactome functional interaction network. Organism: Homo sapiens.

PPIG acts on [catalysis, same complex, shared input] C9ORF78, CACTIN, DDX41, DHX8, FAM32A, FAM50A, LENG1, NKAP, PRKRIP1, PRPF18, SDE2, SLU7, STEEP1.
PPIG acts on [catalysis, shared input] CWF19L2, GCFC2, TFIP11.
PPIG acts on and is acted on by [catalysis, same complex, shared input] DHX15.
PPIG is acted on by [catalysis, same complex, shared input] ACIN1, ALYREF, AQR, BCAS2, BUD31, CCDC12, CDC40, CDC5L, CHERP, CRNKL1, CTNNBL1, CWC15, CWC22, DDX39B, DDX46, DDX5, EFTUD2, EIF4A3, FUS, GTF2F1, GTF2F2, HNRNPA1, HNRNPA2B1, HNRNPA3, HNRNPC, HNRNPD, HNRNPF, HNRNPH1, HNRNPH2, HNRNPK, HNRNPL, HNRNPM, HNRNPR, HNRNPU, HSPA8, ISY1, MTREX, NCBP1, NCBP2, PCBP1, PCBP2, PHF5A, PLRG1, PNN, POLR2A, POLR2B, POLR2C, POLR2D, POLR2E, POLR2F, POLR2G, POLR2H, POLR2I, POLR2J, POLR2K, POLR2L, PPIE, PPIL1, PPIL2, PPIL3, PQBP1, PRCC, PRPF19, PRPF8, PTBP1, PUF60, RBM10, RBM17, RBM22, RBMX, RNPS1, SAP18, SMNDC1, SNRNP200, SNRNP40, SNRPA1, SNRPB, SNRPB2, SNRPD1, SNRPD2, SNRPD3, SNRPE, SNRPF, SNRPG, SNRPN, SNW1, SRRM1, SRRM2, SRRT, SRSF1, SRSF10, SRSF11, SRSF12, SRSF2, SRSF3, SRSF4, SRSF5, SRSF6, SRSF7, SRSF8, SRSF9, TRA2B, U2SURP, WBP11, XAB2, YBX1, ZNF830.
PPIG is acted on by [catalysis, shared input] BUD13, CWC27, DDX42, DHX16, GPKOW, MFAP1, RBMX2, RNF113A, SF3A1, SF3A2, SF3A3, SF3B1, SF3B2, SF3B3, SF3B4, SF3B5, SF3B6, SNIP1.
PPIG is functionally linked, without direction, to [same complex, shared input] CASC3, CWC25, DHX35, DHX38, GPATCH1, MAGOH, MAGOHB, NSRP1, PPIL4, PPWD1, RBM8A, SYF2, UPF3B, WDR70, YJU2.